Urea degradation in Pseudomonas paraeruginosa (strain DSM 24068 / PA7) (Pseudomonas aeruginosa (strain PA7))

Class: Nitrogen metabolism

Sub-pathway: CO(2) and NH(3) from urea (urease route)
Step 1 of 1: Urease subunit gamma, gene ureA (PSPA7_5586), UniProt A6VCX2, EC 3.5.1.5
  urea + 2 H2O + H(+) = hydrogencarbonate + 2 NH4(+) [RHEA:20557]
  Location: Cytoplasm
  Evidence for the pathway: by sequence model
Step 1 of 1: Urease subunit beta, gene ureB (PSPA7_5588), UniProt A6VCX4, EC 3.5.1.5
  urea + 2 H2O + H(+) = hydrogencarbonate + 2 NH4(+) [RHEA:20557]
  Location: Cytoplasm
  Evidence for the pathway: by sequence model
